RHEA:69795: D-aminoacyl-tRNA deacylase

Enzyme classification: EC 3.1.1.96, D-aminoacyl-tRNA deacylase
Equation: D-aspartyl-tRNA(Asp) + H2O = tRNA(Asp) + D-aspartate + H(+)
Left side:
- D-aspartyl-tRNA(Asp): GENERIC:17774; reactive part 3'-O-adenylyl-D-aspartate group (CHEBI:188449)
- H2O [water]: CHEBI:15377; formula H2O, charge 0; SMILES O
Right side:
- tRNA(Asp): GENERIC:9660; reactive part AMP 3'-end residue (CHEBI:78442)
- D-aspartate [D-aspartate(1−)]: CHEBI:29990; formula C4H6NO4, charge -1; SMILES [NH3+][C@H](CC(=O)[O-])C(=O)[O-]
- H(+) [hydron]: CHEBI:15378; formula H, charge 1; SMILES [H+]
Reaction SMILES (left to right): *P(=O)([O-])OC[C@H]1O[C@@H](N2C=NC3=C2N=CN=C3N)[C@H](O)[C@@H]1OC(=O)[C@H]([NH3+])CC(=O)[O-].[H]O[H]>>*P(=O)([O-])OC[C@H]1O[C@@H](N2C=NC3=C(N)N=CN=C32)[C@H](O)[C@@H]1O.[NH3+][C@H](CC(=O)[O-])C(=O)[O-].[H+]
Status: approved, chemically balanced.
Gene Ontology function: GO:0051499 D-aminoacyl-tRNA deacylase activity
Cross-references: MetaCyc RXN-19728
Specific form of: a D-aminoacyl-tRNA + H2O = a tRNA + a D-alpha-amino acid + H(+) (RHEA:13953)

Literature: PMID:10918062
